TLR6: innate immunity interactions
Curated in InnateDB. Organism: Homo sapiens.

Complex of 3 interactors (physical association). coimmunoprecipitation, monocyte, peripheral blood, PMID 20037584
TLR6 interacts with MYD88 (physical association). two hybrid, PMID 19717524; affinity chromatography technology, epithelial cell, embryonic kidney cell line, PMID 19717524
TLR6 interacts with TP53 (transcriptional regulation; TLR6 dna). chromatin immunoprecipitation assay, T cell, peripheral blood, PMID 21483755
TLR6 physically interacts with BTK (physical interaction). two hybrid, PMID 12724322
TRAP1 physically interacts with TLR6 (physical interaction). two hybrid, PMID 16482509